Polypeptide chain elongation in Sinorhizobium medicae (strain WSM419) (Ensifer medicae)

Class: Protein biosynthesis

Member: Elongation factor P, gene efp (Smed_3478), UniProt A6UF66
  Location: Cytoplasm
  Function: Involved in peptide bond synthesis. Stimulates efficient translation and peptide-bond synthesis on native or reconstituted 70S ribosomes in vitro. Probably functions indirectly by altering the affinity of the ribosome for aminoacyl-tRNA, thus increasing their reactivity as acceptors for peptidyl transferase.
  Evidence for the pathway: by sequence model
